Organism: Parastagonospora nodorum SN15
Core enzymes: NR-PKS

Genes, in cluster order
- elcH (SNOG_08601; EAT83769.2; 485 aa, -): FAD-dependent monooxygenase ElcH
- SNOG_08602 (EAT83770.2; 277 aa, +): short-chain dehydrogenase/reductase SNOG_08602
- SNOG_08603 (EAT83771.1; 148 aa, +): hypothetical protein SNOG_08603
- SNOG_08604 (EAT83772.2; 229 aa, -): probable xylanase SNOG_08604
- SNOG_08605 (EAT83773.2; 491 aa, -): aldehyde dehydrogenase SNOG_08605
- SNOG_08606 (EAT83774.2; 83 aa, -): hypothetical protein SNOG_08606
- elcE (SNOG_08608; EAT83776.2; 544 aa, +): FAD-linked oxidoreductase ElcE
- elcR (SNOG_08609; EAT83777.2; 421 aa, -): transcription factor ElcR
- elcB (SNOG_08610; EAT83778.1; 437 aa, -): methyltransferase ElcB
- elcC (SNOG_08611; EAT83779.2; 578 aa, +): major facilitator superfamily transporter ElcC
- elcB (SNOG_08612; EAT83780.2; 946 aa, -): dual O-methyltransferase/FAD-dependent monooxygenase ElcB
- SNOG_08613 (EAT83781.1; 81 aa, -): hypothetical protein SNOG_08613
- elcA (SNOG_08614; EAT83782.2; 2211 aa, +): polyketide synthase ElcA
- elcF (SNOG_08615; EAT83783.1; 312 aa, -): fasciclin-like protein ElcF
- elcG (SNOG_08616; EAT83784.1; 624 aa, +): laccase ElcG

References: PMID 30809363, doi:10.1039/c8sc02870b

The cluster makes elsinochrome A (FunBGCs FBGC00224).